# superpathway of pyrimidine nucleobases salvage (PWY-7208)

Organism: Pseudomonas aeruginosa PAO1
Source: PAMDB

## Proteins
Uridylate kinase (pyrH, PA3654); Cytidylate kinase (cmk, PA3163); Nucleoside diphosphate kinase (ndk, PA3807); CTP synthase (pyrG, PA3637); Uracil phosphoribosyltransferase (upp, PA4646); transcriptional regulator PyrR uracil phosphoribosyltransferase PyrR (pyrR, PA0403)

## Metabolites
diphosphate; 5-phospho-alpha-D-ribose+1-diphosphate; uracil; H2O; L-glutamine; L-glutamate; ammonium; phosphate; CTP; H+; UTP; UMP; ATP; ADP; UDP